# RECEPTOR_KINASE-LIKE_PROTEIN_FAMILY

Organism: Arabidopsis thaliana
Source: PlantGSEA

Receptor kinase-like protein family

Genes (301):
AT1G16260, AT1G51850, RLP38, AT1G51790, AT1G15530, SRF1, AT3G46340, RLP7, AT3G55550, LECRKA4.1, BRI1, AT4G20450, AT5G59660, AT1G66930, AT3G50230, AT5G16590, AT3G53380, AT1G08590, AT1G70110, AT3G59740, CRK3, CRK25, AT2G21480, AT1G80640, RPK1,
AT1G72180, AT2G23300, RLP22, AT5G10290, AT4G02410, AT3G46370, AT3G25490, AT3G45430, AT3G59750, AT4G04960, XIP1, AT1G07650, FER, AT1G17910, RLP46, AT1G51890, CRK24, AT4G02420, RKL1, AT5G58300, WAKL1, RFO1, AT1G60630, CRK28, SOBIR1,
AT2G36570, SRF4, AT3G47580, SRF5, AT5G20050, AT3G28040, AT4G29050, HERK1, SNC4, AT4G26540, SHV3, RLP52, AT1G52310, PRK5, AT2G23450, AT2G28990, CRK27, AT1G79620, AT4G37250, AT1G64210, CCR4, AT5G60280, AT3G47110, AT2G29250, AT5G12000,
HSL2, AT4G18250, AT5G43020, SERK2, AT5G03140, HSL1, AT2G23200, AT4G13820, PR5K, AT5G49760, RLP41, AT5G06940, CRK37, AT1G62950, TMKL1, AT4G28670, RLK, RLP23, RLP31, MEE39, AT3G46400, EMS1, AT5G59270, HAE, LECRKA4.3,
RLP32, CRK30, AT5G59700, FRK1, AT1G66910, AT5G37450, RLP26, AT4G36180, AT5G24100, AT1G05700, CRK4, CR4, AT5G53320, AT5G25930, ERL2, AT3G02880, AT5G56040, AT4G23740, AT2G15300, PEPR2, CRK40, AT3G58690, AT5G65600, AT1G07550, AT2G43690,
AT1G12460, RLP19, CRK5, SVL4, RLP27, AT3G47090, PEPR1, AT4G29450, CRK7, AT5G60320, AT5G49780, AT1G25320, AT2G19210, PRK6, MOL1, CRK33, AT2G23950, CRK29, RUL1, SRF3, AT5G16900, RKF1, RLP53, NIK1, AT4G08850,
RLP37, CERK1, AT3G57830, RLP33, AT1G69910, AT5G39000, CRK26, AT3G08870, RLP35, AT4G31100, AT5G66790, AT2G19230, AT1G19390, AT5G39030, WAKL5, CRK14, AT1G69990, AT3G59730, AT1G27190, AT3G46350, WAK5, AT1G53420, CRK32, CRK13, NIK3,
AT3G21340, AT3G45420, AT5G59670, AT1G29740, AT3G45440, CRK11, AT5G45780, AT5G59680, RLP43, AT4G31250, AT3G47570, EMB1290, AT1G66830, RPK2, AT3G28450, WAKL2, IOS1, AT5G35380, AT5G48740, AT1G53440, PRK1, IMK2, RLP24, AT1G78940, WAK3,
RHS6, AT2G29220, CRK38, CRK34, RLP20, AT2G04300, BAK1, RLP30, LRR XI-23, RLK902, AT1G70130, AT1G17540, RLP50, AT1G49100, CRK21, CLV1, LYK3, AT1G51860, AT5G56890, AT2G39360, SRF2, AT4G31110, AT3G19300, AT2G37050, CRK20,
SVL2, AT1G49730, AT1G68400, AT1G67510, AT1G56120, AT5G02070, AT2G43700, LecRK-I.9, HERK2, LYK4, WAKL10, AT1G67720, RKF3, AT3G45330, ERL1, AT2G28970, CRK39, AT5G65240, CRK22, AT3G45390, AT5G55830, RLP54, BRL1, CRK36, AT3G53810,
AT1G51830, WAKL4, WAK1, AT1G69730, PRK3, AT1G72460, AT1G07560, CRK42, LYK5, AT5G42120, AT2G01210, CRK6, AT4G02010, AT2G14440, AT1G25390, AT5G01950, WAKL6, AT5G10530, AT5G38990, AT3G56370, AT2G25790, AT5G38260, AT3G45410, NCRK, AT3G08680,
CCR3, AT5G01890, AT2G41820, FEI2, AT4G39110, RLP34, CRK2, RHS16, AT1G75640, AT2G14510, AT2G42290, AT5G60270, FLS2, CRK15, PRK4, SERK1, AT1G51820, AT1G33260, BAM1, AT1G11050, AT5G60310, AT5G61350, AT1G53430, CRK8, EFR,
HLECRK

Collection: other
